Ethanolamine degradation in Escherichia coli O81 (strain ED1a)

Class: Amine and polyamine degradation

Member: Ethanolamine ammonia-lyase small subunit, gene eutC (ECED1_2882), UniProt B7MXU7, EC 4.3.1.7
  ethanolamine = acetaldehyde + NH4(+) [RHEA:15313]
  Cofactors: adenosylcob(III)alamin
  Location: Bacterial microcompartment
  Function: Catalyzes the deamination of various vicinal amino-alcohols to oxo compounds. Allows this organism to utilize ethanolamine as the sole source of nitrogen and carbon in the presence of external vitamin B12.
  Evidence for the pathway: by sequence model
